RNASEH2C (Homo sapiens): relations recorded in Comparative Toxicogenomics Database

RNASEH2C is affected by acrolein [PMID 32699268]; all-trans-retinoic acid [PMID 23724009]; alpha-pinene [PMID 32699268]; aristolochic acid A [PMID 33212167]; atrazine [PMID 22378314]; carbamazepine [PMID 25979313]; copper(II) sulfate [PMID 19549813]; cyclosporin A [PMID 25270620, 25562108]; ethyl methanesulfonate [PMID 23649840]; ivermectin [PMID 32959892]; lead(0) [PMID 28903495]; ozone [PMID 32699268]; rotenone [PMID 29955902]; sunitinib [PMID 31533062]; temozolomide [PMID 31758290]; valproic acid [PMID 23179753, 25979313]; volatile organic compound [PMID 32699268]; vorinostat [PMID 27188386].